Ortholog: proline-specific permease ProY
KEGG ortholog K11736
Symbol: proY

Functional classification
KEGG Orthology (KO) > Brite Hierarchies > Protein families: signaling and cellular processes > Transporters
Transporters > Other transporters > Electrochemical potential-driven transporters

Genes in model organisms
Escherichia coli K-12 MG1655: proY

Cross-references
COG: COG1113
TC: 2.A.3.1.6

References
Jack DL et al. The amino acid/polyamine/organocation (APC) superfamily of transporters specific for amino acids, polyamines and organocations. Microbiology 146 ( Pt 8):1797-814 (2000) doi:10.1099/00221287-146-8-1797
Liao MK et al. A cryptic proline permease in Salmonella typhimurium. Microbiology 143 ( Pt 9):2903-11 (1997) PMID:9308174
